Organism: Chromohalobacter israelensis (strain ATCC BAA-138 / DSM 3043 / CIP 106854 / NCIMB 13768 / 1H11) (Chromohalobacter salexigens)

Member: Glycerol-3-phosphate dehydrogenase [NAD(P)+], gene gpsA (Csal_2490), UniProt Q1QUM1, EC 1.1.1.94
  dihydroxyacetone phosphate + NADH + H(+) => sn-glycerol 3-phosphate + NAD(+) [RHEA:11092]
  dihydroxyacetone phosphate + NADPH + H(+) => sn-glycerol 3-phosphate + NADP(+) [RHEA:11096]
  Location: Cytoplasm
  Evidence for the pathway: by sequence model

Pathway: glycerophospholipid metabolism (membrane lipid metabolism) in Chromohalobacter israelensis (strain ATCC BAA-138 / DSM 3043 / CIP 106854 / NCIMB 13768 / 1H11) (Chromohalobacter salexigens).
